SH3BP5 (SH3-domain binding protein 5 (BTK-associated))
Signalling relations curated in SPIKE. Organism: Homo sapiens.

- Interacts with: DISC1 (Y2H) [PMID 17043677, 17145710]; TNKS (Y2H) [PMID 17043677, 17145710]; SOS1 (Y2H) [PMID 17145710]; EXOC1 (Y2H) [PMID 17043677, 17145710]; BTK (Y2H) [PMID 9571151, 10339589, 17145710]; MAPK9 (IP) [PMID 16189514]